MNXR104259: Salmochelin s4 hydrolase

Reaction: Salmochelin-S4 (MNXM145924) + H2O (WATER) = Salmochelin-S2 (MNXM146229)
Not balanced or not checked.
Compounds:
- Salmochelin-S4 (MNXM145924; biggM:salchs4)
- H2O (WATER; mnx:WATER), H2O, charge 0, SMILES [H]O[H]
- Salmochelin-S2 (MNXM146229; biggM:salchs2)

The same reaction in each source database:
- BiGG SALCHS4Hpp (Salmochelin s4 hydrolase): Salmochelin-S2 = H2O H2O + Salmochelin-S4
